Reaction: H2O + 3-Hydroxykynurenine <-> L-Alanine + 3-Hydroxyanthranilate (SABIO-RK)

Homo sapiens: kynureninase (EC 3.7.1.3), KYNU (Q16719). Source: Purification and biochemical characterization of some of the properties of recombinant human kynureninase (PMID 11985583).
  3-Hydroxykynurenine + H2O => L-Alanine + 3-Hydroxyanthranilate; tissue liver; cofactor Pyridoxal phosphate; rate law Hill Cooperativity; recombinant; pH 7.9, 37 °C; concentration(Pyridoxal phosphate) 8.33e-06 M, concentration(3-Hydroxykynurenine) 5e-07 to 2e-05 M, Vmax 2.733e-06 mol s^-1 g^-1, Hill coefficient(3-Hydroxykynurenine) 3, S_half(3-Hydroxykynurenine) 3e-06 ± 1e-07 M
  3-Hydroxykynurenine + H2O => 3-Hydroxyanthranilate + L-Alanine; tissue liver; inhibited by L-Kynurenine; cofactor Pyridoxal phosphate; rate law Competitive inhibition; recombinant; pH 7.9, 37 °C; concentration(Pyridoxal phosphate) 8.33e-06 M, concentration(L-Kynurenine) 0 to 0.000256 M, Ki(L-Kynurenine) 2e-05 M
  H2O + 3-Hydroxykynurenine => L-Alanine + 3-Hydroxyanthranilate; tissue liver; inhibited by D-Kynurenine; cofactor Pyridoxal phosphate; rate law Mixed inhibition; recombinant; pH 7.9, 37 °C; Ki(D-Kynurenine) 1.2e-05 M, concentration(Pyridoxal phosphate) 8.33e-06 M
  3-Hydroxykynurenine + H2O => 3-Hydroxyanthranilate + L-Alanine; tissue liver; inhibited by 3,7-Dihydroxydesaminokynurenine; cofactor Pyridoxal phosphate; rate law Mixed inhibition; recombinant; pH 7.9, 37 °C; concentration(Pyridoxal phosphate) 8.33e-06 M, Ki(3,7-Dihydroxydesaminokynurenine) 1e-07 M
  3-Hydroxykynurenine + H2O => 3-Hydroxyanthranilate + L-Alanine; tissue liver; inhibited by L-Kynurenine; cofactor Pyridoxal phosphate; rate law Noncompetitive inhibition; recombinant; pH 7.9, 37 °C; concentration(L-Kynurenine) 0 to 0.000256 M, concentration(Pyridoxal phosphate) 6e-07 to 1.5e-05 M, Ki(L-Kynurenine) 5.5e-05 M
Homo sapiens: kynureninase (EC 3.7.1.3), KYNU (Q16719). Source: Isolation and expression of a cDNA clone encoding human kynureninase (PMID 8706755).
  3-Hydroxykynurenine + H2O => L-Alanine + 3-Hydroxyanthranilate; tissue Hep-G2 cell; cofactor Pyridoxal phosphate; recombinant; pH 8, 37 °C; Km(3-Hydroxykynurenine) 1.32e-05 ± 2e-06 M, concentration(3-Hydroxykynurenine) 2e-06 to 0.0001 M, concentration(Pyridoxal phosphate) 5e-05 M, Vmax 6.9e-08 ± 2.65e-08 mol s^-1 g^-1
Rattus norvegicus: kynureninase (EC 3.7.1.3), Kynu (P70712). Source: Purification and Properties of Kynureninase from Rat Liver (PMID 7451426).
  H2O + 3-Hydroxykynurenine => 3-Hydroxyanthranilate + L-Alanine; tissue liver; cofactor Pyridoxal phosphate; rate law Michaelis-Menten; pH 7.7, 37 °C; concentration(Pyridoxal phosphate) 2e-05 M, Vmax 3.833e-06 mol s^-1 g^-1, concentration(3-Hydroxykynurenine) 5e-06 to 0.0001 M, Km(3-Hydroxykynurenine) 1.3e-05 M
  H2O + 3-Hydroxykynurenine => L-Alanine + 3-Hydroxyanthranilate; tissue liver; cofactor Pyridoxal phosphate; rate law Michaelis-Menten; pH 7.7, 37 °C; concentration(Pyridoxal phosphate) 0 to 2.05e-05 M, concentration(3-Hydroxykynurenine) 5e-05 M, Km(Pyridoxal phosphate) 2.5e-07 M
  3-Hydroxykynurenine + H2O => L-Alanine + 3-Hydroxyanthranilate; tissue liver; cofactor Pyridoxal phosphate; rate law Michaelis-Menten; pH 8.7, 37 °C; Vmax 5e-06 mol s^-1 g^-1, Km(3-Hydroxykynurenine) 1.3e-05 M, concentration(Pyridoxal phosphate) 2e-05 M, concentration(3-Hydroxykynurenine) 5e-06 to 0.0001 M
  H2O + 3-Hydroxykynurenine => 3-Hydroxyanthranilate + L-Alanine; tissue liver; cofactor Pyridoxal phosphate; rate law Michaelis-Menten; pH 8.7, 37 °C; concentration(3-Hydroxykynurenine) 5e-05 M, concentration(Pyridoxal phosphate) 0 to 2.05e-05 M, Km(Pyridoxal phosphate) 1.7e-06 M
Rattus norvegicus: kynureninase (EC 3.7.1.3), Kynu (P70712). Source: Isolation and expression of a cDNA clone encoding human kynureninase (PMID 8706755).
  3-Hydroxykynurenine + H2O => L-Alanine + 3-Hydroxyanthranilate; tissue liver; cofactor Pyridoxal phosphate; pH 8, 37 °C; concentration(Pyridoxal phosphate) 5e-05 M, concentration(3-Hydroxykynurenine) 2.5e-05 M, Km(3-Hydroxykynurenine) 2.65e-05 ± 8.5e-06 M